Caption: Region-specific dysregulation of Wnt and Hedgehog signaling pathways. (A) Telencephalon: (a) Wnt, (b) Hedgehog. (B) Hypothalamus: (a) Wnt, (b) Hedgehog. Relative gene expression levels of genes in each signaling pathway are represented by a color gradient: red represents gene expression up-regulation, green represents gene expression down-regulation, gray indicates gene expression with non-significant changes, and white denotes genes that are not identified in the transcriptome data
Paper: Transcriptomic Changes of Telencephalon and Hypothalamus in Largemouth Bass (Micropterus salmoides) Under Crowding Stress. Meijia Li, et al. Biology (Basel). 2025 Jul;14(7). PMC12292805, F5
Pathway figure: Region-specific dysregulation of Wnt and Hedgehog signaling pathways
